11beta-17-Dihydroxy-6alpha-methylpregn-4-ene-3,20-dione
KEGG compound C14939
Also called: 6alpha-Methyl-11beta,17alpha-dihydroxyprogesterone

Properties:
Formula: C22H32O4
Exact mass: 360.2301
Mol weight: 360.4871

Cross-references:
PubChem: 17395937
ChEBI: 79464
NIKKAJI: J2.790.744J
